Sco-GEM: Propanoate metabolism
Organism: Streptomyces coelicolor A3(2)
9 reactions and 19 genes.
The model file names no subsystems; reactions are grouped by the subsystem or pathway that their identifiers have in BiGG, VMH, KEGG or MetaCyc, so a group may be only a fragment of its pathway.

- 1-aminocyclopropane-1-carboxylate + H2O -> 2-Oxobutanoate + Ammonium in the cytoplasm. 4.1.99.4-RXN (EC 3.5.99.7), encoded by G_SCO5247 [SCO5247].
- 2-Oxobutanoate + H+ + O2 + Phosphate -> CO2 + Hydrogen peroxide + Propanoyl phosphate in the cytoplasm. phosphate acetyltransferase, no gene assigned.
- ATP + CoA + Propionate (n-C3:0) <-> AMP + Propanoyl-CoA + Diphosphate in the cytoplasm. acetyl-CoA synthase (propionate) (EC 6.2.1.1), encoded by SCO3563 or SC2G5.16 [SCO6195].
- ATP + Bicarbonate + Propanoyl-CoA -> ADP + H+ + (S)-Methylmalonyl-CoA + Phosphate in the cytoplasm. propionyl-CoA carboxylase (EC 6.4.1.3), encoded by (SCO2776 and SCO2777) or (SCD10.12 [SCO4380] and SCD10.13 [SCO4381]) or ((SCO4921 or SCO6271) and SCK13.17c [SCO4925] and SCO4926).
- ATP + Propionate (n-C3:0) -> Diphosphate + Propinol adenylate in the cytoplasm. acetyl-CoA synthetase (EC 6.2.1.1), encoded by SCO3563 or StBAC16H6.18c [SCO5983] or SC2G5.16 [SCO6195].
- CoA + Propinol adenylate -> AMP + Propanoyl-CoA in the cytoplasm. acetyl-CoA synthetase (EC 6.2.1.1), encoded by SCO3563 or StBAC16H6.18c [SCO5983] or SC2G5.16 [SCO6195].
- H2O + Acryloyl-CoA <-> 3-Hydroxypropanoyl coenzymeA in the cytoplasm. enoyl-CoA hydratase (EC 4.2.1.17), encoded by SCF41.23 [SCO0364] or SCK13.22 [SCO4930] or SCO6948 or StBAC16H6.14 [SCO5979] or SCD10.16 [SCO4384] or SC5F2A.15 [SCO6732].
- CoA + (S)-Methylmalonate semialdehyde + NAD+ <-> H+ + (R)-Methylmalonyl-CoA + NADH in the cytoplasm. methylmalonate-semialdehyde dehydrogenase (methymalonate semialdehyde, non-decarboxylating) (EC 1.2.1.18), encoded by SCO2726.
- CoA + (S)-Methylmalonate semialdehyde + NAD+ -> CO2 + NADH + Propanoyl-CoA in the cytoplasm. methylmalonate-semialdehyde dehydrogenase (methymalonate semialdehyde) (EC 1.2.1.27), encoded by SCO2726.

Genes: G_SCO5247, SCO3563, SC2G5.16, StBAC16H6.18c, SCF41.23, SCK13.22, SCO6948, StBAC16H6.14, SCD10.16, SC5F2A.15, SCO2726, SCO2776, SCO2777, SCD10.12, SCD10.13, SCO4921, SCO6271, SCK13.17c, SCO4926